MNXR191935: 2-Deoxy-D-glucose transport via diffusion (extracellular)

Reaction: 2 Deoxy D glucose (MNXM1364320) [side 1] = 2 Deoxy D glucose (MNXM1364320) [side 2]
Mass and charge balanced. Transport between compartments.
Compounds:
- 2 Deoxy D glucose (MNXM1364320; biggM:2dglc)

The same reaction in each source database:
- BiGG 2DGLCtex (2-Deoxy-D-glucose transport via diffusion (extracellular)): 2 Deoxy D glucose C6H12O5 [periplasm] = 2 Deoxy D glucose C6H12O5 [extracellular]
- BiGG EX_2dglc_e (2-Deoxy-D-glucose exchange): 2 Deoxy D glucose C6H12O5 [model boundary] = 2 Deoxy D glucose C6H12O5 [extracellular]
